Pathway: phospholipid metabolism
Organism: Chlorobium limicola (strain DSM 245 / NBRC 103803 / 6330)

Class: Lipid metabolism

Member: Glycerol-3-phosphate acyltransferase, gene plsY (Clim_2417), UniProt B3EI29, EC 2.3.1.275
  an acyl phosphate + sn-glycerol 3-phosphate = a 1-acyl-sn-glycero-3-phosphate + phosphate [RHEA:34075]
  Location: Cell inner membrane; Multi-pass membrane protein
  Evidence for the pathway: by sequence model
